MTM1 (SGD:S000003489)
Organism: Saccharomyces cerevisiae S288C
Type: Gene Ontology causal activity model

Annotated activities:
- MTM1 acts in intracellular iron ion homeostasis [mutant phenotype: PMID 16601688]
- MTM1 acts in pyridoxal phosphate transport [mutant phenotype: PMID 25637770]
- MTM1 has pyridoxal phosphate binding [direct assay: PMID 24184947]
Other statements:
- MTM1 (located in mitochondrion) [direct assay: PMID 12890866]